EC 3.4.24.1: atrolysin A (BRENDA)
Reaction: Cleavage of Asn3-/-Gln, His5-/-Leu, His10-/-Leu, Ala14-/-Leu and Tyr16-/-Leu in insulin B chain; removes C-terminal Leu from small peptides
Class: Hydrolases > Acting on peptide bonds (peptidases) > Metalloendopeptidases
Synonyms: crotalus atrox metalloproteinase, crotalus atrox alpha-proteinase, proteinase, Crotalus atrox, crotalus atrox proteinase, crotalus atrox.alpha.-proteinase, hemorrhagic toxin a, SVMP, snake venom metalloproteinase, CaVMP-II, zinc metalloproteinase-disintegrin VMP-II, Cam-dis, fibrinogenolytic metalloproteinase, CatroxMP-II, atrolysin-e, snake venom disintegrin, disintegrin, Crotatroxin, snake venom metalloprotease, CAMP

Fox, J.W.; Campbell, R.; Beggerly, L.; Bjarnason, J.B. Substrate specificities and inhibition of two hemorrhagic zinc proteases Ht-c and Ht-d from Crotalus atrox venom (1986), Eur. J. Biochem., 156, 65-72.
Organisms: Crotalus atrox
Natural substrates and products: Proteins + H2O -> ? (preferential cleavage: -Leu, -Ile, -Val, -Phe)
Substrates and products: insulin B chain + H2O -> ? (cleaves Ala14-Leu15 bond of insulin B chain most rapidly); Leu-Val-Glu-Ala-Leu-Tyr-Leu + H2O -> ?; specificity of Ht-d; specificity of Ht-c
Inhibitors (-): Chloromethyl esters; L-Ile-NHOH; L-Leu-CH2Cl; L-Leu-NHOH; L-Phe-NHOH; L-Val-NHOH; MeO-Suc-Gly-Leu-Phe-CH2Cl; NH2-Ala-Leu-Tyr-Leu-COOH; phosphoramidon
Source tissue: venom

Bjarnason, J.B.; Fox, J.W. Characterization of two hemorrhagic zinc proteinases, toxin c and toxin d, from western diamondback rattlesnake (Crotalus atrox) venom (1987), Biochim. Biophys. Acta, 911, 356-363.
Organisms: Crotalus atrox
Natural substrates and products: Proteins + H2O -> ? (preferential cleavage: -Leu, -Ile, -Val, -Phe)
Metals and ions: Zn2+ (zinc metalloproteinase)
Inhibitors (-): EDTA; o-phenanthroline
Source tissue: venom
Subunits: x * 24000, Ht-d, Ht-c, SDS-PAGE
Molecular weight: 24000 Da (x * 24000, Ht-d, Ht-c, SDS-PAGE)
pH optimum: 8-9
pH range: 7-10 (pH 7 or pH 10: about 15% of activity maximum)

Shannon, J.D.; Baramova, E.N.; Bjarnason, J.B.; Fox, J.W. Amino acid sequence of a Crotalus atrox venom metalloproteinase which cleaves type IV collagen and gelatin (1989), J. Biol. Chem., 264, 11575-11583.
Organisms: Crotalus atrox
Natural substrates and products: Proteins + H2O -> ? (preferential cleavage: -Leu, -Ile, -Val, -Phe)
Substrates and products: Gelatin + H2O -> ?; not: interstitial collagen type I and III; specificity of Ht-d; Type IV collagen + H2O -> ?
Metals and ions: Zn2+ (zinc metalloproteinase); Zn2+ (zinc binding-site)
Molecular weight: 23230 Da (Ht-d, amino acid analysis)

Kruzel, M.; Kress, L.F. Separation of Crotalus atrox (western diamondback rattlesnake) alpha-proteinase from serine proteinase and hemorrhagic factor activities (1985), Anal. Biochem., 151, 471-478.
Organisms: Crotalus atrox
Natural substrates and products: Proteins + H2O -> ? (preferential cleavage: -Leu, -Ile, -Val, -Phe)
Substrates and products: alpha1-Antichymotrypsin + H2O -> ?; casein + H2O -> ? (preferential cleavage: -Leu, -Ile, -Val, -Phe)
Metals and ions: Ca2+ (activates); Mg2+ (activates)
Inhibitors (-): EDTA
Source tissue: venom
Post-translational modification: no modification (non-glycosylated)
Subunits: ? * 26000, SDS-PAGE
Molecular weight: 26000 Da (? * 26000, SDS-PAGE); 26740 Da (amino acid analysis)
pH optimum: 10.3
pH range: 7.5-11
Storage: 18°C, 18 months

Baramova, E.N.; Shannon, J.D.; Bjarnason, J.B.; Fox, J.W. Degradation of extracellular matrix proteins by hemorrhagic metalloproteinases (1989), Arch. Biochem. Biophys., 275, 63-71.
Organisms: Crotalus atrox
Protein: Western diamondback rattlesnake, 4 metalloproteinases: Ht-a, Ht-c, Ht-d, Ht-e
Natural substrates and products: Proteins + H2O -> ? (preferential cleavage: -Leu, -Ile, -Val, -Phe)
Substrates and products: Fibronectin + H2O -> ?; Gelatin + H2O -> ?; Laminin + H2O -> ?; specificity of all types; not: interstitial collagen type I and III; Nidogen + H2O -> ?; Type IV collagen + H2O -> ?
Metals and ions: Zn2+ (zinc metalloproteinase)
Source tissue: venom

Baramova, E.N.; Shannon, J.D.; Bjarnason, J.B.; Gonias, S.L.; Fox, J.W. Interaction of hemorrhagic metalloproteinases with human alpha 2-macroglobulin (1990), Biochemistry, 29, 1069-1074.
Organisms: Crotalus atrox
Protein: Western diamondback rattlesnake, 4 metalloproteinases: Ht-a, Ht-c, Ht-d, Ht-e
Natural substrates and products: Proteins + H2O -> ? (preferential cleavage: -Leu, -Ile, -Val, -Phe)
Substrates and products: alpha2-macroglobulin + H2O -> ?; Gelatin + H2O -> ?; Type IV collagen + H2O -> ?
Inhibitors (-): alpha1-Macroglobulin

Komori, Y.; Hagihara, S.; Tu, A.T. Specificity of hemorrhagic proteinase from Crotalus atrox (western diamondback rattlesnake) venom (1985), Biochim. Biophys. Acta, 829, 127-130.
Organisms: Crotalus atrox
Natural substrates and products: Proteins + H2O -> ? (preferential cleavage: -Leu, -Ile, -Val, -Phe)
Substrates and products: specificity of Ht-b
Source tissue: venom
Temperature optimum: 42 °C
Temperature range: 70 °C (0°C, 70°C: about 15% of activity maximum)
Thermal stability: 80 °C (complete loss of activity)

Chiou, S.H.; Hung, C.C.; Lin, C.W. Isolation of a crotalase-like protease with alpha-fibrinogenase activity from the western diamondback rattlesnake, Crotalus atrox (1992), Biochem. Int., 26, 105-112.
Organisms: Crotalus atrox
Natural substrates and products: Proteins + H2O -> ? (preferential cleavage: -Leu, -Ile, -Val, -Phe)
Substrates and products: alpha fibrinogen + H2O -> ?
Inhibitors (-): Nalpha-p-tosyl-L-lysine chloromethyl ketone; Nalpha-p-tosyl-L-phenylalanine chloromethyl ketone; phenylmethanesulfonyl fluoride
Source tissue: venom
Post-translational modification: side-chain modification (glycoprotein)
Molecular weight: 30000 Da (non-denaturing PAGE)

Mori, N.; Nikali, T.; Sugihara, H.; Tu, A.T. Biochemical characterization of hemorrhagic toxins with fibrinogenase activity isolated from Crotalus ruber ruber venom (1987), Arch. Biochem. Biophys., 253, 108-121.
Organisms: Crotalus ruber ruber
Protein: red rattlesnake
Natural substrates and products: Proteins + H2O -> ? (preferential cleavage: -Leu, -Ile, -Val, -Phe)
Substrates and products: alpha fibrinogen + H2O -> ?; angiotensin I + H2O -> ?; beta fibrinogen + H2O -> ? (HT-1); demethylcasein + H2O -> ?; insulin B chain + H2O -> ?
Metals and ions: Ca2+ (requirement); K+ (requirement); Mg2+ (requirement); Na+ (requirement); Zn2+ (1 mol of Zn2+ per mol of protein)
Inhibitors (-): EDTA; o-phenanthroline
Source tissue: venom
Subunits: monomer (1 * 24800, SDS-PAGE, HT-2); monomer (1 * 60000, SDS-PAGE, HT-1); monomer (1 * 25700, SDS-PAGE, HT-3)
Molecular weight: 24800 Da (1 * 24800, SDS-PAGE, HT-2); 25000 Da (HT-2, amino acid analysis); 25500 Da (HT-3, amino acid analysis); 25700 Da (1 * 25700, SDS-PAGE, HT-3); 60000 Da (1 * 60000, SDS-PAGE, HT-1); 60050 Da (Ht-1, amino acid analysis)
Purification: HT-1, HT-2 and HT-3

Patston, P.A.; Qi, M.; Schifferli, J.A.; Schapira, M. The effect of cleavage by a Crotalus atrox alpha-proteinase fraction on the properties of C1-inhibitor (1995), Toxicon, 33, 53-61.
Organisms: Crotalus atrox
Natural substrates and products: Proteins + H2O -> ? (preferential cleavage: -Leu, -Ile, -Val, -Phe)
Inhibitors (-): CI-inhibitor; EDTA

Chiou, S.H.; Hung, C.C.; Huang, K.F. Characterization of a protease with alpha- and beta-fibrinogenase activity from the Western diamondback rattlesnake, Crotalus atrox (1992), Biochem. Biophys. Res. Commun., 187, 389-396.
Organisms: Crotalus atrox
Natural substrates and products: Proteins + H2O -> ? (preferential cleavage: -Leu, -Ile, -Val, -Phe)
Substrates and products: alpha fibrinogen + H2O -> ?; beta fibrinogen + H2O -> ?
Inhibitors (-): not: phenylmethanesulfonyl fluoride, Nalpha-p-tosyl-L-phenylalanine chloromethyl ketone, Nalpha-p-tosyl-L-lysine chloromethyl ketone
Source tissue: venom
Post-translational modification: no modification (non-glycosylated)
Subunits: monomer (1 * 24000, SDS-PAGE)
Molecular weight: 24000 Da (gel filtration)
Thermal stability: 60 °C (stable for 30 min)

Jia L.G.; Wang, X.M.; Shannon, J.D.; Bjarnason, J.B.; Fox, J.W. Inhibition of platelet aggregation by the recombinant cysteine-rich domain of the hemorrhagic snake venom metalloproteinase, atrolysin A (2000), Arch. Biochem. Biophys., 373, 281-286.
Organisms: Crotalus atrox
Natural substrates and products: Proteins + H2O -> ? (preferential cleavage: -Leu, -Ile, -Val, -Phe)
Substrates and products: the recombinant cysteine-rich domain of the enzyme has the ability to inhibit collagen-stimulated platelet aggregation
Source tissue: venom
Subunits: monomer (1 * 22000, SDS-PAGE)
Molecular weight: 21890 Da (amino acid analysis); 22000 Da (1 * 22000, SDS-PAGE)
Cloning: expression of recombinant enzyme in Sf9/baculovirus

Serrano, S.M.; Jia, L.G.; Wang, D.; Shannon, J.D.; Fox, J.W. Function of the cysteine-rich domain of the haemorrhagic metalloproteinase atrolysin A: targeting adhesion proteins collagen I and von Willebrand factor (2005), Biochem. J., 391, 69-76.
Organisms: Crotalus atrox
Substrates and products: Type I collagen + H2O -> ? (enzyme binds via exosites in the cysteine-rich domain); von Willebrand factor + H2O -> ? (enzyme binds via exosites in the cysteine-rich domain)
Source tissue: venom
Cloning: expression of recombinant cysteine-rich domain of atrolysin A in Escherichia coli
Purification: affinity purified

Pinto, A.F.; Ma, L.; Dragulev, B.; Guimaraes, J.A.; Fox, J.W. Use of SILAC for exploring sheddase and matrix degradation of fibroblasts in culture by the PIII SVMP atrolysin A: identification of two novel substrates with functional relevance (2007), Arch. Biochem. Biophys., 465, 11-15.
Organisms: Crotalus atrox
Source tissue: venom

Jia, Y.; P้rez, J. Molecular cloning and characterization of cDNAs encoding metalloproteinases from snake venom glands (2010), Toxicon, 55, 462-469.
Organisms: Crotalus atrox
Protein: C9E1R7
Source tissue: venom gland (cDNA generated from)
Cloning: cloned into the pGEM-T veactor and transformed in Escherichia coli
Names used: CaVMP-II

Dagda, R.K.; Gasanov, S.E.; Zhang, B.; Welch, W.; Rael, E.D. Molecular models of the Mojave rattlesnake (Crotalus scutulatus scutulatus) venom metalloproteinases reveal a structural basis for differences in hemorrhagic activities (2014), J. Biol. Phys., 40, 193-216.
Organisms: Crotalus scutulatus scutulatus
Protein: A0A023J5H9, A0A023J5I1, A0A023J5I2 (A0A023J5H9: isoform GP-III; A0A023J5H9: isoform GP-IV; A0A023J5I1: isoform GP-II; A0A023J5I2: isoform GP-I)
Metals and ions: Zn2+ (sequence contains a conserved Zn2+ binding motif, HEXXHXXGXXHD)
Subunits: x * 21750, calculated; x * 21774, calculated; x * 21792, calculated; x * 21821, calculated
Molecular weight: 21750 Da (x * 21750, calculated); 21774 Da (x * 21774, calculated); 21792 Da (x * 21792, calculated); 21821 Da (x * 21821, calculated)
pI: 6.2 (calculated); 6.4 (calculated); 6.7 (calculated)
Crystal structure: molecular modeling using the crystal structures of atrolysin C and adamalysin II as template structures

Suntravat, M.; Jia, Y.; Lucena, S.E.; Sanchez, E.E.; Perez, J.C. cDNA cloning of a snake venom metalloproteinase from the eastern diamondback rattlesnake (Crotalus adamanteus), and the expression of its disintegrin domain with anti-platelet effects (2013), Toxicon, 64, 43-54.
Organisms: Crotalus adamanteus
Protein: J9Z332
Function: physiological function (recombinant protease inhibits platelet adhesion to fibrinogen with an estimated IC50 of 1 nM. It inhibits collagen- (IC50 is 18 nM) and ADP-induced (IC50 is 6 nM) platelet aggregation, and also inhibits platelet function on clot retraction)
Post-translational modification: proteolytic modification (deduced amino acid sequence contains a signal peptide)
Subunits: x * 8000, calculated; deduced amino acid sequence consists of a signal peptide, a pro-domain, a metalloproteinase domain, a spacer, and a disintegrin domain
Molecular weight: 8000 Da (x * 8000, calculated)
pI: 4.5 (calculated)
Application: medicine (recombinant protease inhibits platelet adhesion to fibrinogen with an estimated IC50 of 1 nM. It inhibits collagen- (IC50 is 18 nM) and ADP-induced (IC50 is 6 nM) platelet aggregation, and also inhibits platelet function on clot retraction)
Names used: Cam-dis; zinc metalloproteinase-disintegrin VMP-II

Suntravat, M.; Langlais, P.R.; Sanchez, E.E.; Nielsen, V.G. CatroxMP-II a heme-modulated fibrinogenolytic metalloproteinase isolated from Crotalus atrox venom (2018), Biometals, 31, 585-593 .
Organisms: Crotalus atrox
Protein: P34182
Metals and ions: Zn2+ (a metal-dependent a P-II class metalloproteinase from venom)
Inhibitors (-): CORM-2 (a tricarbonyldichlororuthenium (II) dimer, and a CO releasing molecule, inhibits the fibrinogenolytic effects of CatroxMP-II on coagulation kinetics in human plasma via CO); EDTA (complete einhibition at 0.1 mM); no inhibition by PMSF
Function: metabolism (the enzyme is regulated by heme); the snake venom metalloproteinase is heme-bound and CO-inhibited
Localisation: extracellular (venom)
Source tissue: venom
Subunits: x * 21000, SDS-PAGE; trypsin peptide mapping and mass spectrometric analysis
Purification: native enzyme from venom by anion exchange chromatography, dialysis, ultrafiltration, and gel filtration
Names used: atrolysin-e; CatroxMP-II; fibrinogenolytic metalloproteinase; snake venom metalloproteinase; SVMP

McBride, D.W.; Gren, E.C.K.; Kelln, W.; Hayes, W.K.; Zhang, J.H. Crotalus atrox disintegrin reduces hemorrhagic transformation by attenuating matrix metalloproteinase-9 activity after middle cerebral artery occlusion in hyperglycemic male rats (2018), J. Neurosci. Res., 2018, 1-11 .
Organisms: Crotalus atrox
Protein: P68520
Inhibitors (-): no inhibition by batimastat and prinomastat
Function: physiological function (disintegrin Crotatroxin from venom of Crotalus atrox has targets within the coagulation cascade, including receptors on platelets. The disintegrin from venom can attenuates hemorrhagic transformation by preventing activation of matrix metalloproteinase-9 after middle cerebral artery occlusion (MCAO) in hyperglycemic male Sprague-Dawley rats)
Localisation: extracellular (the enzyme is secreted)
Source tissue: venom (several isoforms of disintegrin Crotatroxi)
Application: medicine (disintegrins found in Crotalus atrox venom may have therapeutic potential for reducing hemorrhagic transformation after ischemic stroke)
Names used: Crotatroxin; disintegrin; snake venom disintegrin

Williams, H.F.; Mellows, B.A.; Mitchell, R.; Sfyri, P.; Layfield, H.J.; Salamah, M.; Vaiyapuri, R.; Collins-Hooper, H.; Bicknell, A.B.; Matsakas, A.; Patel, K.; Vaiyapuri, S. Mechanisms underpinning the permanent muscle damage induced by snake venom metalloprotease (2019), PLoS Negl. Trop. Dis., 13, e0007041 .
Organisms: Crotalus atrox
Natural substrates and products: Collagen + H2O -> ?; fibrinogen + H2O -> fibrin + ?
Substrates and products: fibrinogen + H2O -> fibrin + ? (from human plasma); Nalpha-benzoyl-L-arginine-7-amido-4-methylcoumarin + H2O -> Nalpha-benzoyl-L-arginine + 7-amino-4-methylcoumarin
Function: evolution (the Crotalus atrox metalloproteinase (CAMP) is a group III metalloprotease showing high similarity to VAP2A); physiological function (snake venom metalloproteases (SVMPs) are a predominant component of viper venoms, and are involved in the degradation of basement membrane proteins (particularly collagen) surrounding the tissues around the bite site. Crotalus atrox metalloprotease (CAMP) displays both collagenolytic and fibrinogenolytic activities and inhibits CRP-XL-induced platelet aggregation. Permanent muscle damage induced by snake venom metalloprotease on tibialis anterior muscle of C57BL/6 mice, mechanism, overview. CAMP significantly damages skeletal muscles by attacking the collagen scaffold and other important basement membrane proteins, and prevents their regeneration through disrupting the functions of satellite cells. CAMP extensively damages the extracellular matrix surrounding the myofibres)
Localisation: extracellular (the enzyme is secreted)
Source tissue: venom
Subunits: x * 50000, SDS-PAGE
pH optimum: 7.4 (assay at)
Temperature optimum: 37 °C (assay at)
Purification: native enzyme from venom by anion exchange chromatography and gel filtration
Names used: CAMP; crotalus atrox metalloproteinase; snake venom metalloprotease; SVMP